Category: Complex Endometrial Hyperplasia
Organism: Homo sapiens
Source: DisGeNet, disease

Members (5):
1. CDKN1C, CELSR2, CSRP1, DDX1, PTEN